S-adenosyl-L-methionine biosynthesis in Chlorobium limicola (strain DSM 245 / NBRC 103803 / 6330)

Class: Amino-acid biosynthesis

Sub-pathway: S-adenosyl-L-methionine from L-methionine
Step 1 of 1: S-adenosylmethionine synthase, gene metK (Clim_1641), UniProt B3EDY2, EC 2.5.1.6
  L-methionine + ATP + H2O = S-adenosyl-L-methionine + phosphate + diphosphate [RHEA:21080]
  Cofactors: Mg(2+), K(+)
  Location: Cytoplasm
  Function: Catalyzes the formation of S-adenosylmethionine (AdoMet) from methionine and ATP. The overall synthetic reaction is composed of two sequential steps, AdoMet formation and the subsequent tripolyphosphate hydrolysis which occurs prior to release of AdoMet from the enzyme.
  Evidence for the pathway: by sequence model
